Left side:
- a 3-O-[beta-D-galactosyl-(1->3)-N-acetyl-alpha-D-galactosaminyl]-L-threonyl-[protein]: GENERIC:13923; reactive part a 3-O-[beta-D-galactosyl-(1->3)-N-acetyl-alpha-D-galactosaminyl]-L-threonine residue (CHEBI:137950)
- CMP-N-acetyl-beta-neuraminate [CMP-N-acetyl-β-neuraminate(2−)]: CHEBI:57812; formula C20H29N4O16P, charge -2; SMILES CC(=O)N[C@H]1[C@H]([C@H](O)[C@H](O)CO)O[C@](OP(=O)([O-])OC[C@H]2O[C@@H](n3ccc(N)nc3=O)[C@H](O)[C@@H]2O)(C(=O)[O-])C[C@@H]1O
Right side:
- a 3-O-{beta-D-galactosyl-(1->3)-[N-acetyl-alpha-neuraminosyl-(2->6)]-N-acetyl-alpha-D-galactosaminyl}-L-threonyl-[protein]: GENERIC:19722; reactive part a 3-O-{beta-D-galactosyl-(1->3)-[N-acetyl-alpha-neuraminosyl-(2->6)]-N-acetyl-alpha-D-galactosaminyl}-L-threonine residue (CHEBI:231971)
- CMP [cytidine 5'-monophosphate(2−)]: CHEBI:60377; formula C9H12N3O8P, charge -2; SMILES Nc1ccn([C@@H]2O[C@H](COP(=O)([O-])[O-])[C@@H](O)[C@H]2O)c(=O)n1
- H(+) [hydron]: CHEBI:15378; formula H, charge 1; SMILES [H+]
Reaction SMILES (left to right): *N[C@H](C(*)=O)[C@@H](C)O[C@H]1O[C@H](CO)[C@H](O)[C@H](O[C@@H]2O[C@H](CO)[C@H](O)[C@H](O)[C@H]2O)[C@H]1NC(C)=O.[H][C@@]1([C@H](O)[C@H](O)CO)O[C@](OP(=O)([O-])OC[C@H]2O[C@@H](N3C=CC(N)=NC3=O)[C@H](O)[C@@H]2O)(C(=O)[O-])C[C@H](O)[C@H]1NC(C)=O>>*N[C@H](C(*)=O)[C@@H](C)O[C@H]1O[C@H](CO[C@]2(C(=O)[O-])C[C@H](O)[C@@H](NC(C)=O)[C@]([H])([C@H](O)[C@H](O)CO)O2)[C@H](O)[C@H](O[C@@H]2O[C@H](CO)[C@H](O)[C@H](O)[C@H]2O)[C@H]1NC(C)=O.NC1=NC(=O)N([C@@H]2O[C@H](COP(=O)([O-])[O-])[C@@H](O)[C@H]2O)C=C1.[H+]
Status: approved, chemically balanced.

Enzymes curated in Swiss-Prot (3 proteins, 3 organisms):
- Gallus gallus (Chicken): ST6GALNAC1, Alpha-N-acetylgalactosaminide alpha-2,6-sialyltransferase 1 (Q92183; physiological direction left-to-right; experimental; PMID:12010048)
- Homo sapiens (Human): ST6GALNAC1, Alpha-N-acetylgalactosaminide alpha-2,6-sialyltransferase 1 (Q9NSC7; physiological direction left-to-right; by similarity)
- Mus musculus (Mouse): St6galnac1, Alpha-N-acetylgalactosaminide alpha-2,6-sialyltransferase 1 (Q9QZ39; physiological direction left-to-right; by similarity)

Literature: PMID:12010048

These participants make up RHEA:81651: a 3-O-[beta-D-galactosyl-(1->3)-N-acetyl-alpha-D-galactosaminyl]-L-threonyl-[protein] + CMP-N-acetyl-beta-neuraminate = a 3-O-{beta-D-galactosyl-(1->3)-[N-acetyl-alpha-neuraminosyl-(2->6)]-N-acetyl-alpha-D-galactosaminyl}-L-threonyl-[protein] + CMP + H(+)
Gene Ontology function: GO:0001665 alpha-N-acetylgalactosaminide alpha-2,6-sialyltransferase activity
Cross-references: KEGG R12704
Specific form of: a beta-D-galactosyl-(1->3)-N-acetyl-alpha-D-galactosaminyl derivative + CMP-N-acetyl-beta-neuraminate = a beta-D-galactosyl-(1->3)-[N-acetyl-alpha-neuraminyl-(2->6)]-N-acetyl-alpha-D-galactosaminyl derivative + CMP + H(+) (RHEA:11136)
